Spastic paraplegia, optic atrophy, and neuropathy
KEGG disease H02114
Category: Nervous system disease

Spastic paraplegia, optic atrophy, and neuropathy (SPOAN) is an autosomal recessive neurodegenerative disorder clinically defined by congenital optic atrophy, progressive spastic paraplegia with onset in infancy, and progressive motor and sensory axonal neuropathy. A mutation in KLC2 gene has been reported to be responsible for the SPOAN phenotype.

Genes:
  KLC2 (kinesin light chain 2)

Networks:
  Cytoskeleton in neurons (nt06541)

Classification:
  Human diseases in ICD-11 classification > 08 Diseases of the nervous system > Spinal cord disorders excluding trauma > 8B44  Degenerative myelopathic disorders
  Pathway-based classification of diseases > Cellular processes > nt06541  Cytoskeleton in neurons

Cross-references:
  ICD-11: 8B44.01
  MeSH: C563702
  OMIM: 609541

References:
  Macedo-Souza LI et al. Spastic paraplegia, optic atrophy, and neuropathy is linked to chromosome 11q13. Ann Neurol 57:730-7 (2005) doi:10.1002/ana.20478
  Macedo-Souza LI et al. Spastic paraplegia, optic atrophy, and neuropathy: new observations, locus refinement, and exclusion of candidate genes. Ann Hum Genet 73:382-7 (2009) doi:10.1111/j.1469-1809.2009.00507.x
  Melo US et al. Overexpression of KLC2 due to a homozygous deletion in the non-coding region causes SPOAN syndrome. Hum Mol Genet 24:6877-85 (2015) doi:10.1093/hmg/ddv388
